# (15S)-15-Hydroxy-5,8,11-cis-13-trans-eicosatetraenoate
KEGG compound C04742
Also called: (15S)-15-Hydroxy-5,8,11-cis-13-trans-icosatetraenoate; (5Z,8Z,11Z,13E)-(15S)-15-Hydroxyicosa-5,8,11,13-tetraenoic acid; 15(S)-HETE

## Properties
* Formula: C20H32O3
* Exact mass: 320.2351
* Mol weight: 320.47

## Reactions
* (15S)-15-Hydroxy-5,8,11-cis-13-trans-eicosatetraenoate + NAD+ <=> 15-OxoETE + NADH + H+ (R04517, EC 1.1.1.232)
* (15S)-15-Hydroxy-5,8,11-cis-13-trans-eicosatetraenoate + NADP+ <=> 15-OxoETE + NADPH + H+ (R04518, EC 1.1.1.232)
* 2 Glutathione + 15(S)-HPETE <=> Glutathione disulfide + (15S)-15-Hydroxy-5,8,11-cis-13-trans-eicosatetraenoate + H2O (R07035, EC 1.11.1.12)

## Pathways
* Arachidonic acid metabolism (map00590)
* Metabolic pathways (map01100)
* Inflammatory mediator regulation of TRP channels (map04750)

## Classification
* Lipids > FA  Fatty acyls > FA03 Eicosanoids > FA0306 Hydroxy/hydroperoxyeicosatetraenoic acids

## Comment
* Same as: D08931

## Cross-references
* CAS: 54845-95-3
* PubChem: 7313
* ChEBI: 15558
* LIPIDMAPS: LMFA03060001
* J-GLOBAL: J303.917J
